Type: complex
Organism: Homo sapiens

Targets:
1. [this complex] up-regulates Insertion into mitochondrial membrane (phenotype) (indirect). PMID 33408415
2. [this complex] up-regulates the activity of TOM40 complex (complex) by binding. PMID 18423394

Regulator: SAM complex
Identifier: SIGNOR-C422
Members: MTX2, MTX1, SAMM50